Organism: Rippkaea orientalis (strain PCC 8801 / RF-1) (Cyanothece sp. (strain PCC 8801))

Sub-pathway: CTP from UDP
Step 2 of 2: CTP synthase, gene pyrG (PCC8801_0546), UniProt B7JVR6, EC 6.3.4.2
  UTP + L-glutamine + ATP + H2O = CTP + L-glutamate + ADP + phosphate + 2 H(+) [RHEA:26426]
  L-glutamine + H2O = L-glutamate + NH4(+) [RHEA:15889]
  UTP + NH4(+) + ATP = CTP + ADP + phosphate + 2 H(+) [RHEA:16597]
  Regulation: Allosterically activated by GTP, when glutamine is the substrate; GTP has no effect on the reaction when ammonia is the substrate. The allosteric effector GTP functions by stabilizing the protein conformation that binds the tetrahedral intermediate(s) formed during glutamine hydrolysis. Inhibited by the product CTP, via allosteric rather than competitive inhibition.
  Function: Catalyzes the ATP-dependent amination of UTP to CTP with either L-glutamine or ammonia as the source of nitrogen. Regulates intracellular CTP levels through interactions with the four ribonucleotide triphosphates.
  Evidence for the pathway: by sequence model

Pathway: CTP biosynthesis via de novo pathway (pyrimidine metabolism) in Rippkaea orientalis (strain PCC 8801 / RF-1) (Cyanothece sp. (strain PCC 8801)).
